Koduru2022 - Lactobacillus casei LC5 (BioModels MODEL2210190003): Histidine metabolism
Organism: Lacticaseibacillus casei
9 reactions and 14 genes.

1. ATP phosphoribosyltransferase (ATPPRT), EC 2.4.2.17
   ATP + 5-Phospho-alpha-D-ribose 1-diphosphate => Diphosphate + 1-(5-Phosphoribosyl)-ATP  (cytosol)
   Genes: COBRAProtein112

2. phosphoribosyl-ATP pyrophosphatase (PRATPP), EC 3.6.1.31
   H2O + 1-(5-Phosphoribosyl)-ATP => H+ + Diphosphate + 1-(5-Phosphoribosyl)-AMP  (cytosol)
   Genes: COBRAProtein444

3. phosphoribosyl-AMP cyclohydrolase (PRAMPC), EC 3.5.4.19
   H2O + H+ + 1-(5-Phosphoribosyl)-AMP => 1-(5-Phosphoribosyl)-5-[(5-phosphoribosylamino)methylideneamino]imidazole-4-carboxamide  (cytosol)
   Genes: COBRAProtein442

4. 1-(5-phosphoribosyl)-5-[(5-phosphoribosylamino)methylideneamino)imidazole-4-carboxamide isomerase (PRMICI), EC 5.3.1.16
   1-(5-Phosphoribosyl)-5-[(5-phosphoribosylamino)methylideneamino]imidazole-4-carboxamide <=> 5-[(5-phospho-1-deoxyribulos-1-ylamino)methylideneamino]-1-(5-phosphoribosyl)imidazole-4-carboxamide  (cytosol)
   Genes: COBRAProtein448

5. Imidazole-glycerol-3-phosphate synthase (IG3PS), EC 4.1.3.-, 2.4.2.-
   L-Glutamine + 5-[(5-phospho-1-deoxyribulos-1-ylamino)methylideneamino]-1-(5-phosphoribosyl)imidazole-4-carboxamide => 5-Amino-1-(5-Phospho-D-ribosyl)imidazole-4-carboxamide + D-erythro-1-(Imidazol-4-yl)glycerol 3-phosphate + L-Glutamate + 2 H+  (cytosol)
   Genes: COBRAProtein324 and COBRAProtein325

6. histidinol-phosphate transaminase (HSTPT), EC 2.6.1.9
   L-Glutamate + 3-(Imidazol-4-yl)-2-oxopropyl phosphate => 2-Oxoglutarate + H+ + L-Histidinol phosphate  (cytosol)
   Genes: COBRAProtein322 or COBRAProtein323

7. histidinol-phosphatase (HISTP), EC 3.1.3.15
   H2O + L-Histidinol phosphate => L-Histidinol + Phosphate  (cytosol)
   Genes: COBRAProtein313 or COBRAProtein314 or COBRAProtein311 or COBRAProtein312

8. histidinol dehydrogenase (HISTD), EC 1.1.1.23
   H2O + L-Histidinol + 2 NAD+ => 3 H+ + L-Histidine + 2 NADH  (cytosol)
   Genes: COBRAProtein642

9. N Formimino L glutamate formiminohydrolase (FGLU), EC 3.5.3.8
   N-Formimidoyl-L-glutamate + H2O => Formamide + L-Glutamate  (cytosol)
   Genes: COBRAProtein80